One subsystem of OptFlux repository model iLB1027, a genome-scale metabolic model of an organism that the file does not name: 4 reactions and 5 genes.
The model file names no subsystems; reactions are grouped by the subsystem or pathway that their identifiers have in BiGG, VMH, KEGG or MetaCyc, so a group may be only a fragment of its pathway.

reaction | equation | compartment | EC | gene rule | PMID
Chorismate synthase | 5-O-(1-Carboxyvinyl)-3-phosphoshikimate → Chorismate + Phosphate | chloroplast | 4.2.3.5 | G_301315 | -
D-glyceraldehyde-3-phosphate lyase | Indoleglycerol phosphate → Indole + D-Glyceraldehyde 3-phosphate | cytoplasm | 4.1.2.8, 4.2.1.20 | G_307018 | -
phosphoribosylanthranilate isomerase | N-(5-Phospho-D-ribosyl)anthranilate ⇌ 1-(2-Carboxyphenylamino)-1-deoxy-D-ribulose 5-phosphate | cytoplasm | 5.3.1.24 | G_307882 | -
chorismate mutase | Chorismate ⇌ Prephenate | cytoplasm | 5.4.99.5 | G_302761 or G_306157 | -

Subsystem: Phenylalanine, tyrosine and tryptophan biosynthesis